N-hexacosanoylsphinganine + NADPH + O2 + H(+) = N-(2-hydroxyhexacosanoyl)-sphinganine + NADP(+) + H2O
Rhea reaction RHEA:33603

Left side:
- N-hexacosanoylsphinganine: CHEBI:52962; formula C44H89NO3, charge 0; SMILES CCCCCCCCCCCCCCCCCCCCCCCCCC(=O)N[C@@H](CO)[C@H](O)CCCCCCCCCCCCCCC
- NADPH [NADPH(4−)]: CHEBI:57783; formula C21H26N7O17P3, charge -4; SMILES NC(=O)C1=CN([C@@H]2O[C@H](COP(=O)([O-])OP(=O)([O-])OC[C@H]3O[C@@H](n4cnc5c(N)ncnc54)[C@H](OP(=O)([O-])[O-])[C@@H]3O)[C@@H](O)[C@H]2O)C=CC1
- O2 [dioxygen]: CHEBI:15379; formula O2, charge 0; SMILES O=O
- H(+) [hydron]: CHEBI:15378; formula H, charge 1; SMILES [H+]
Right side:
- N-(2-hydroxyhexacosanoyl)-sphinganine [N-(2-hydroxyhexacosanoyl)sphinganine]: CHEBI:52372; formula C44H89NO4, charge 0; SMILES CCCCCCCCCCCCCCCCCCCCCCCCC(O)C(=O)N[C@@H](CO)[C@H](O)CCCCCCCCCCCCCCC
- NADP(+) [NADP(3−)]: CHEBI:58349; formula C21H25N7O17P3, charge -3; SMILES NC(=O)c1ccc[n+]([C@@H]2O[C@H](COP(=O)([O-])OP(=O)([O-])OC[C@H]3O[C@@H](n4cnc5c(N)ncnc54)[C@H](OP(=O)([O-])[O-])[C@@H]3O)[C@@H](O)[C@H]2O)c1
- H2O [water]: CHEBI:15377; formula H2O, charge 0; SMILES O
Reaction SMILES (left to right): CCCCCCCCCCCCCCCCCCCCCCCCCC(=O)N[C@@H](CO)[C@H](O)CCCCCCCCCCCCCCC.NC(=O)C1=CN([C@@H]2O[C@H](COP(=O)([O-])OP(=O)([O-])OC[C@H]3O[C@@H](N4C=NC5=C4N=CN=C5N)[C@H](OP(=O)([O-])[O-])[C@@H]3O)[C@@H](O)[C@H]2O)C=CC1.O=O.[H+]>>CCCCCCCCCCCCCCCCCCCCCCCCC(O)C(=O)N[C@@H](CO)[C@H](O)CCCCCCCCCCCCCCC.NC(=O)C1=CC=C[N+]([C@@H]2O[C@H](COP(=O)([O-])OP(=O)([O-])OC[C@H]3O[C@@H](N4C=NC5=C4N=CN=C5N)[C@H](OP(=O)([O-])[O-])[C@@H]3O)[C@@H](O)[C@H]2O)=C1.[H]O[H]
Status: approved, chemically balanced.
